Disease: Non-chlamydial non-gonococcal urethritis
KEGG disease H00388
Category: Bacterial infectious disease

Urethritis in men is one of the most common sexually transmitted diseases. Recently, it has been suggested that various pathogenic microorganisms such as Mycoplasma genitalium and Ureaplasma urealyticum are causative agents of non-chlamydial nongonococcal urethritis. M. genitalium is also linked to several inflammatory reproductive tract syndromes in women.

[Pathogens]
Mycoplasma genitalium
Mycoplasma penetrans
Mycoplasma hominis
Ureaplasma urealyticum
Ureaplasma parvum

[Classification]
Human diseases in ICD-11 classification > 01 Certain infectious or parasitic diseases > Predominantly sexually transmitted infections > 1A9Y  Other specified predominantly sexually transmitted infections
Genome-based classification of infectious diseases > Bacterial infections > Infections caused by Gram-positive bacteria

[Cross-references]
ICD-11: 1A9Y
MeSH: D045704
MedlinePlus: 000439

[References]
Deguchi T et al. [Non-chlamydial non-gonococcal urethritis] Nippon Rinsho 67:167-71 (2009)
Jensen JS. Mycoplasma genitalium: the aetiological agent of urethritis and other sexually transmitted diseases. J Eur Acad Dermatol Venereol 18:1-11 (2004) doi:10.1111/j.1468-3083.2004.00923.x
Ishihara S et al. Mycoplasma genitalium urethritis in men. Int J Antimicrob Agents 24 Suppl 1:S23-7 (2004) doi:10.1016/j.ijantimicag.2004.02.006
Larsen B and Hwang J. Mycoplasma, Ureaplasma, and adverse pregnancy outcomes: a fresh look. Infect Dis Obstet Gynecol 2010:521921 (2010) doi:10.1155/2010/521921
